Mitogen-activated protein kinase kinase kinase kinase 5 (gene MAP4K5, UniProt Q9Y4K4, HMDBP01428, locus 14q11.2-q21); also called KHS, Kinase homologous to SPS1/STE20, MAPK/ERK kinase kinase kinase 5, MEK kinase kinase 5, MEKKK 5

Organism: Homo sapiens
EC: 2.7.11.1
Location: Cytoplasm
General function: Involved in small GTPase regulator activity
Specific function: May play a role in the response to environmental stress. Appears to act upstream of the JUN N-terminal pathway
Domains: Pkinase (PF00069), CNH (PF00780)

Associated metabolites:
Magnesium; Adenosine triphosphate; ADP

Gene Ontology:
Function: binding; small gtpase regulator activity; gtpase regulator activity; nucleoside-triphosphatase regulator activity; protein serine/threonine kinase activity; protein kinase activity; enzyme regulator activity; catalytic activity; transferase activity; transferase activity, transferring phosphorus-containing groups; atp binding; adenyl ribonucleotide binding; kinase activity; adenyl nucleotide binding; purine nucleoside binding; nucleoside binding
Process: protein amino acid phosphorylation; metabolic process; phosphate metabolic process; phosphorylation; cellular metabolic process; phosphorus metabolic process

References:
PMID 15489334, PMID 19690332, PMID 18083107, PMID 19534553, PMID 17344846, PMID 17192257, PMID 9038372, PMID 9788432